neoaspergillic acid biosynthetic gene cluster (FunBGCs FBGC00653)

Organism: Aspergillus melleus IMV 01140
Core enzymes: NRPS-like

Genes, in cluster order
- neaA (AT1140_005301; ncbi:AT1140_005301-T1; 354 aa, -): transcription coregulator NeaA
- neaB (AT1140_005302; ncbi:AT1140_005302-T1; 295 aa, +): 2OG-Fe(II)-dependent dioxygenase NeaB
- neaC (AT1140_005303; ncbi:AT1140_005303-T1; 1020 aa, -): NRPS-like enzyme NeaC
- neaD (AT1140_005304; ncbi:AT1140_005304-T1; 520 aa, +): cytochrome P450 monooxygenase NeaD
- neaR (AT1140_005304; ncbi:AT1140_005304-T1; 635 aa, +): transcription factor NeaR
- neaE (AT1140_005305; ncbi:AT1140_005305-T1; 447 aa, +): major facilitator superfamily transporter NeaE

References: doi:10.1021/acsomega.2c08104